Glycogen biosynthesis in Actinobacillus pleuropneumoniae serotype 7 (strain AP76)

Class: Glycan biosynthesis

Member: Glycogen synthase, gene glgA (APP7_0354), UniProt B3H0J4, EC 2.4.1.21
  [(1->4)-alpha-D-glucosyl](n) + ADP-alpha-D-glucose = [(1->4)-alpha-D-glucosyl](n+1) + ADP + H(+) [RHEA:18189]
  Evidence for the pathway: by sequence model
Member: 1,4-alpha-glucan branching enzyme GlgB, gene glgB (APP7_0351), UniProt B3H0J1, EC 2.4.1.18
  Transfers a segment of a (1->4)-alpha-D-glucan chain to a primary hydroxy group in a similar glucan chain.
  Evidence for the pathway: by sequence model
